SIRT7 maintains genome stability through multiple pathways
Advances in Cellular Characterization of the Sirtuin Isoform, SIRT7. Di Wu, et al. Front Endocrinol (Lausanne). 2018;9:652. PMC6253933, F3

SIRT7 maintains genome stability through multiple pathways. Under stress conditions, SIRT7 participates in the maintenance of genome stability via multiple mechanisms. (A) SIRT7 is recruited to DSBs in a PARP1-dependent manner to catalyze desuccinylation of H3K122 at DSBs to promote chromatin condensation. (B) SIRT7 can deacetylate p53 to inhibit apoptosis. (C) SIRT7 exerts a protective role during genomic insults by attenuating the DNA damage response (preventing γH2AX and p53 accumulation) and the stress-activated MAPK pathway (p38 and JNK activity inhibition). The upregulation of Dicer in cytoplasm promotes SIRT7 translocation from the nucleus to the cytoplasm, thereby causing a decrease in chromatin-associated SIRT7 and elevated H3K18Ac levels. Besides, SIRT7 overexpression increases the efficiency of non-homologous end joining (NHEJ) and homologous recombination (HR). The recruitment of SIRT7 to sites of DNA damage by a PARP1-dependent manner also modulates H3K18Ac levels, thereby influencing 53BP1 recruitment to DNA double-strand breaks (DSBs) to increase the efficiency of NHEJ.

Possible Homo sapiens genes, matched automatically to the figure's text: AIMP2, PARP1, TP53, TP63, TP73, MAPK8, MAPK9, MAPK10, CRK, MAPK14, MAPK1, GRAP2, AHSA1, POLDIP2, MAPK11, MAPK12, MAPK13, ADCY1, ADCY2, ADCY3, ADCY4, ADCY5, ADCY6, ADCY7, ADCY8, ADCY9, ADCY10, DICER1, TP53BP1
